EC 3.4.21.117: stratum corneum chymotryptic enzyme (BRENDA) (part 3 of 4)
Reaction: cleavage of proteins with aromatic side chains in the P1 position

kcat:
- 0.000016 s-1 for L-Phe-7-amido-4-methylcoumarin (in 50 mM HEPES, pH 7.5, 150 mM NaCl, 0.005% Tween 20, at 25°C); Homo sapiens [Debela 2007]
- 0.000016 s-1 for Phe-7-amido-4-methylcoumarin (pH 7.5, 25°C); Homo sapiens [Debela 2007]
- 0.000033 s-1 for L-Tyr-7-amido-4-methylcoumarin (in 50 mM HEPES, pH 7.5, 150 mM NaCl, 0.005% Tween 20, at 25°C); Homo sapiens [Debela 2007]
- 0.000033 s-1 for Phe-7-amido-4-methylcoumarin (pH 7.5, 25°C); Homo sapiens [Debela 2007]
- 0.01 s-1 for Abz-MISLMKRP-Q-N-[2,4-dinitrophenyl]-ethylenediamine (pH 7.5, 37°C); Homo sapiens [Oliveira 2015]
- 0.02 s-1 for Abz-KAFSSK-Q-N-[2,4-dinitrophenyl]-ethylenediamine (pH 7.5, 37°C); Homo sapiens [Oliveira 2015]
- 0.02 s-1 for Abz-KFFSSK-Q-N-[2,4-dinitrophenyl]-ethylenediamine (pH 7.5, 37°C); Homo sapiens [Oliveira 2015]
- 0.02 s-1 for Abz-KPFSSK-Q-N-[2,4-dinitrophenyl]-ethylenediamine (pH 7.5, 37°C); Homo sapiens [Oliveira 2015]
- 0.02 s-1 for Abz-KYFSSK-Q-N-[2,4-dinitrophenyl]-ethylenediamine (pH 7.5, 37°C); Homo sapiens [Oliveira 2015]
- 0.03 s-1 for Abz-AIKFFSA-Q-N-[2,4-dinitrophenyl]-ethylenediamine (pH 7.5, 37°C); Homo sapiens [Oliveira 2015]
- 0.03 s-1 for Abz-GFSPFRSSRI-Q-N-[2,4-dinitrophenyl]-ethylenediamine (pH 7.5, 37°C); Homo sapiens [Oliveira 2015]
- 0.03 s-1 for Abz-GLFSSK-Q-N-[2,4-dinitrophenyl]-ethylenediamine (pH 7.5, 37°C); Homo sapiens [Oliveira 2015]
- 0.04 s-1 for Abz-KVFSSK-Q-N-[2,4-dinitrophenyl]-ethylenediamine (pH 7.5, 37°C); Homo sapiens [Oliveira 2015]
- 0.04 s-1 for acetyl-Phe-Val-Arg-4-nitroanilide (pH 8.0, 37°C); Homo sapiens [Franzke 1996]
- 0.05 s-1 for succinyl-Phe-Leu-Phe-4-nitroanilide (pH 8.0, 37°C); Homo sapiens [Franzke 1996]
- 0.06 s-1 for Abz-ILFSSK-Q-N-[2,4-dinitrophenyl]-ethylenediamine (pH 7.5, 37°C); Homo sapiens [Oliveira 2015]
- 0.07 s-1 for Abz-LLFSSK-Q-N-[2,4-dinitrophenyl]-ethylenediamine (pH 7.5, 37°C); Homo sapiens [Oliveira 2015]
- 0.09 s-1 for Abz-FLFSSK-Q-N-[2,4-dinitrophenyl]-ethylenediamine (pH 7.5, 37°C); Homo sapiens [Oliveira 2015]
- 0.1 s-1 for Abz-ALFSSK-Q-N-[2,4-dinitrophenyl]-ethylenediamine (pH 7.5, 37°C); Homo sapiens [Oliveira 2015]
- 0.1 s-1 for Abz-HLFSSK-Q-N-[2,4-dinitrophenyl]-ethylenediamine (pH 7.5, 37°C); Homo sapiens [Oliveira 2015]
- 0.1 s-1 for Abz-KLFSSK-Q-N-[2,4-dinitrophenyl]-ethylenediamine (pH 7.5, 37°C); Homo sapiens [Oliveira 2015]
- 0.13 s-1 for Abz-RLFSSK-Q-N-[2,4-dinitrophenyl]-ethylenediamine (pH 7.5, 37°C); Homo sapiens [Oliveira 2015]
- 0.13 s-1 for Abz-VLFSSK-Q-N-[2,4-dinitrophenyl]-ethylenediamine (pH 7.5, 37°C); Homo sapiens [Oliveira 2015]
- 0.15 s-1 for Abz-QLFSSK-Q-N-[2,4-dinitrophenyl]-ethylenediamine (pH 7.5, 37°C); Homo sapiens [Oliveira 2015]
- 0.28 s-1 for Abz-NLFSSK-Q-N-[2,4-dinitrophenyl]-ethylenediamine (pH 7.5, 37°C); Homo sapiens [Oliveira 2015]
- 0.34 s-1 for methoxy-succinyl-Arg-Pro-Tyr-7-amido-4-methylcoumarin (mutant S195A, pH 8.0, temperature not specified in the publication); Homo sapiens [Silva 2017]
- 0.48 s-1 for Ac-EFKPILWRLGC-(6-(9-oxo-9H-acridin-10-yl)-hexanoate)E-NH2; Homo sapiens [Doering 2009]
- 0.85 s-1 for Abz-KLYSSK-Q-N-[2,4-dinitrophenyl]-ethylenediamine (pH 7.5, 37°C); Homo sapiens [Oliveira 2015]
- 1 s-1 for Abz-GFSPFRSSRIGEIKEETT-Q-N-[2,4-dinitrophenyl]-ethylenediamine (pH 7.5, 37°C); Homo sapiens [Oliveira 2015]
- 1.2 s-1 for methoxy-succinyl-Arg-Pro-Tyr-4-nitroanilide (pH 8.0, 23°C); Homo sapiens [de Veer 2017]
- 1.2 s-1 for methoxy-succinyl-Arg-Pro-Tyr-4-nitroanilide (pH 8.0, 37°C); Homo sapiens [Franzke 1996]
- 12 s-1 for KHLY-4-nitroanilide (pH 8.0, 23°C); Homo sapiens [de Veer 2017]
- 24.5 s-1 for methoxy-succinyl-Arg-Pro-Tyr-7-amido-4-methylcoumarin (wild-type, pH 8.0, temperature not specified in the publication); Homo sapiens [Silva 2017]
- 7.4 s-1 for KHLF-4-nitroanilide (pH 8.0, 23°C); Homo sapiens [de Veer 2017]
- 7.7 s-1 for QHLY-4-nitroanilide (pH 8.0, 23°C); Homo sapiens [de Veer 2017]

kcat/KM:
- 0.79 mM-1 s-1 for methoxy-succinyl-Arg-Pro-Tyr-7-amido-4-methylcoumarin (mutant S195A, pH 8.0, temperature not specified in the publication); Homo sapiens [Silva 2017]
- 1.8 mM-1 s-1 for methoxy-succinyl-Arg-Pro-Tyr-4-nitroanilide (pH 8.0, 23°C); Homo sapiens [de Veer 2017]
- 13 mM-1 s-1 for Abz-GFSPFRSSRI-Q-N-[2,4-dinitrophenyl]-ethylenediamine (pH 7.5, 37°C); Homo sapiens [Oliveira 2015]
- 14 mM-1 s-1 for Abz-GFSPFRSSRIGEIKEETT-Q-N-[2,4-dinitrophenyl]-ethylenediamine (pH 7.5, 37°C); Homo sapiens [Oliveira 2015]
- 15 mM-1 s-1 for Abz-LLFSSK-Q-N-[2,4-dinitrophenyl]-ethylenediamine (pH 7.5, 37°C); Homo sapiens [Oliveira 2015]
- 150 mM-1 s-1 for KHLF-4-nitroanilide (pH 8.0, 23°C); Homo sapiens [de Veer 2017]
- 160 mM-1 s-1 for QHLY-4-nitroanilide (pH 8.0, 23°C); Homo sapiens [de Veer 2017]
- 165 mM-1 s-1 for Abz-NLFSSK-Q-N-[2,4-dinitrophenyl]-ethylenediamine (pH 7.5, 37°C); Homo sapiens [Oliveira 2015]
- 20 mM-1 s-1 for Abz-KVFSSK-Q-N-[2,4-dinitrophenyl]-ethylenediamine (pH 7.5, 37°C); Homo sapiens [Oliveira 2015]
- 21 mM-1 s-1 for Abz-ILFSSK-Q-N-[2,4-dinitrophenyl]-ethylenediamine (pH 7.5, 37°C); Homo sapiens [Oliveira 2015]
- 22 mM-1 s-1 for Abz-ALFSSK-Q-N-[2,4-dinitrophenyl]-ethylenediamine (pH 7.5, 37°C); Homo sapiens [Oliveira 2015]
- 23 mM-1 s-1 for Abz-MISLMKRP-Q-N-[2,4-dinitrophenyl]-ethylenediamine (pH 7.5, 37°C); Homo sapiens [Oliveira 2015]
- 250 mM-1 s-1 for Abz-KLYSSK-Q-N-[2,4-dinitrophenyl]-ethylenediamine (pH 7.5, 37°C); Homo sapiens [Oliveira 2015]
- 27 mM-1 s-1 for Abz-FLFSSK-Q-N-[2,4-dinitrophenyl]-ethylenediamine (pH 7.5, 37°C); Homo sapiens [Oliveira 2015]
- 270 mM-1 s-1 for KHLY-4-nitroanilide (pH 8.0, 23°C); Homo sapiens [de Veer 2017]
- 29 mM-1 s-1 for Abz-AIKFFSA-Q-N-[2,4-dinitrophenyl]-ethylenediamine (pH 7.5, 37°C); Homo sapiens [Oliveira 2015]
- 29 mM-1 s-1 for Abz-QLFSSK-Q-N-[2,4-dinitrophenyl]-ethylenediamine (pH 7.5, 37°C); Homo sapiens [Oliveira 2015]
- 30 mM-1 s-1 for Abz-HLFSSK-Q-N-[2,4-dinitrophenyl]-ethylenediamine (pH 7.5, 37°C); Homo sapiens [Oliveira 2015]
- 32 mM-1 s-1 for Abz-RLFSSK-Q-N-[2,4-dinitrophenyl]-ethylenediamine (pH 7.5, 37°C); Homo sapiens [Oliveira 2015]
- 5 mM-1 s-1 for Abz-GLFSSK-Q-N-[2,4-dinitrophenyl]-ethylenediamine (pH 7.5, 37°C); Homo sapiens [Oliveira 2015]
- 5.7 mM-1 s-1 for Abz-KFFSSK-Q-N-[2,4-dinitrophenyl]-ethylenediamine (pH 7.5, 37°C); Homo sapiens [Oliveira 2015]
- 55 mM-1 s-1 for Abz-KLFSSK-Q-N-[2,4-dinitrophenyl]-ethylenediamine (pH 7.5, 37°C); Homo sapiens [Oliveira 2015]
- 6 mM-1 s-1 for Abz-KYFSSK-Q-N-[2,4-dinitrophenyl]-ethylenediamine (pH 7.5, 37°C); Homo sapiens [Oliveira 2015]
- 6.3 mM-1 s-1 for Abz-KAFSSK-Q-N-[2,4-dinitrophenyl]-ethylenediamine (pH 7.5, 37°C); Homo sapiens [Oliveira 2015]
- 6.4 mM-1 s-1 for Abz-KPFSSK-Q-N-[2,4-dinitrophenyl]-ethylenediamine (pH 7.5, 37°C); Homo sapiens [Oliveira 2015]
- 62 mM-1 s-1 for Abz-VLFSSK-Q-N-[2,4-dinitrophenyl]-ethylenediamine (pH 7.5, 37°C); Homo sapiens [Oliveira 2015]
- 80.8 mM-1 s-1 for methoxy-succinyl-Arg-Pro-Tyr-7-amido-4-methylcoumarin (wild-type, pH 8.0, temperature not specified in the publication); Homo sapiens [Silva 2017]

Specific activity:
- cell aggregation assay using Panc-1 cells; Homo sapiens [Johnson 2007]
- quantitative ELISA analysis of enzyme activity in 260 samples of ovarian cancer cytosol, overview; Homo sapiens [Shan 2006]

Function:
- evolution (human kallikrein-related peptidase 7 is one member from a cluster of 15 serine peptidases of the chymotrypsin-like S1A family clan PA(S) sharing a high degree of identity and localized at human chromosome locus 19q13.4); Homo sapiens [Oliveira 2015]
- evolution (human tissue kallikrein-7 is a chymotryptic serine protease member of tissue kallikrein family.); Homo sapiens [Arama 2015]
- malfunction (KLK7 is upregulated in epithelial ovarian carcinoma with high levels correlated with poor prognosis. Mechanism for association of high KLK7 levels with chemoresistance and poor prognosis for serous EOC patients by promotion of peritoneal dissemination and reinvasion via increased MCA and alpha5beta1 integrin-dependent cell adhesion); Homo sapiens [Dong 2010]
- malfunction (kallikrein 7 may be causally involved in carcinogenesis, particularly in tumor metastasis and invasion); Homo sapiens [Termini 2010]
- physiological function (inhibition of KLK7 alone is sufficient to block shedding, whereas KLK5 is also a major contributor); Homo sapiens [de Veer 2017]
- physiological function (kallikrein 7 is a proteolytic enzyme important for epithelial cell shedding); Homo sapiens [Termini 2010]
- physiological function (kallikrein 7 is a proteolytic enzyme important for epithelial cell shedding, the enzyme is involved in the degradation of several components of the extracellular matrix); Homo sapiens [Li 2014]
- physiological function (serine proteases of the tissue kallikrein-related peptidases family are implicated in tumorigenesis, kallikrein-related peptidase 7 is a proliferative factor that is aberrantly expressed in human colon cancer and involved in cell proliferation in vitro and in vivo); Homo sapiens [Walker 2014]
- physiological function (the enzyme is involved in skin homeostasis and inflammation. Excess of enzyme activity is also associated with tumor metastasis processes, especially in ovarian carcinomas, prostatic and pancreatic cancers); Homo sapiens [Arama 2015]
- physiological function (the enzyme plays roles in physiological and pathological skin desquamation processes that requires the presence of water in the stratum corneum, which is maintained by hygroscopic compounds collectively named as skin moisturizing factor); Homo sapiens [Oliveira 2015]
- physiological function (the serine proteases kallikrein 5 and kallikrein 7 control enzymatic processing of cathelicidin precursor in the skin and regulate the eventual function of the final forms of these peptides); Homo sapiens [Morizane 2010]
- physiological function (the treatment of beta-amyloid oligomer preparations with the enzyme, but not the inactive proform, significantly reduces Abeta42-mediated toxicity to rat hippocampal neurons to the same extent as the known Abeta-degrading protease insulin-degrading enzyme); Rattus norvegicus [Shropshire 2014]

Expression:
- down-regulated (KLK7 expression is decreased in prostate cancer cells compared to normal benign prostate cells); Homo sapiens [Jamaspishvili 2011]
- up-regulated (increased extracellular calcium-induced KLK7 mRNA expression and protein release in epidermal keratinocyte. Increased protease activity and differential processing of cathelicidin accompanies increased KLK expression. 1,25(OH)2VD3 increases KLK expression independently of differentiation in keratinocytes); Homo sapiens [Morizane 2010]

Localisation:
- cytoplasm; Homo sapiens [Dong 2008, Gabril 2010]
- cytosol; Homo sapiens [Singh 2008, Shan 2006]
- extracellular (the enzyme is secreted); Homo sapiens [Walker 2014, Li 2014]

Source tissue:
- KLK7 immunohistochemic expression analysis; Homo sapiens [Gabril 2010]
- KLK7 tissue expression and distribution pattern, overview; Homo sapiens [Talieri 2009]
- enzyme expression in restricted to skin; Homo sapiens [Hansson 1994]
- enzyme is specifically expressed in keratinizing squamous epithelia; Homo sapiens [Nylander-Lundqvist 1997]
- hK7 cervical tissue distribution, overview; Homo sapiens [Termini 2010]
- mRNA levels of KLK7 in normal breast tissues, benign breast tissues, primary tumors, and lymph node metastases, by real-time RT-PCR and microarray, detailed overview; Homo sapiens [Li 2009]
- no activity in healthy ovary; Homo sapiens [Tanimoto 1999]
- no expression in healthy colon epithelium; Homo sapiens [Walker 2014]
- no expression in liver, pancreas, small intestine, bone marrow, ovary, skeletal muscle, spleen, colon, adrenal gland, prostate, heart, lung, and stomach; Homo sapiens [Yousef 2000]
- no expression of kallikrein 7 by normal cervical keratinocytes; Homo sapiens [Santin 2004]
- the enzyme is overexpressed in a variety of cancers, significantly increased serum enzyme levels with cervical cancer; Homo sapiens [Li 2014]
- tissue expression analysis by quantitative RT PCR analysis; Mus musculus, Homo sapiens [Pettus 2009]
- tissue expression anaylsis, overview; Homo sapiens [Singh 2008]
- adenocarcinoma cell; Homo sapiens [Termini 2010, Talieri 2009]
- amniotic fluid; Homo sapiens [Kishi 2004]
- ascites (from ovarian cancer patients); Homo sapiens [Kishi 2004]
- BPH cell; Homo sapiens [Jamaspishvili 2011]
- brain; Homo sapiens, Rattus norvegicus [Yousef 2000, Singh 2008, Fernandez 2008, Shropshire 2014]
- breast; Homo sapiens [Yousef 2001, Li 2009]
- breast cancer cell; Homo sapiens [Li 2009]
- breast cancer cell (enzyme expression analysis in 155 patients, overview); Homo sapiens [Baretton 2006]
- breast cancer cell (in contrast to the expression in ovarian cancer, high expression of KLK 7 is strongly associated with good prognosis in breast cancer patients); Homo sapiens [Debela 2008]
- breast cancer cell (lymph node metastasis); Homo sapiens [Li 2009]
- breast carcinoma cell (breast cancer patients with KLK7 positive tumors have relatively shorter disease-free survival and overall survival than patients with KLK7 negative tumors); Homo sapiens [Talieri 2004]
- BT-474 cell (breast carcinoma cell line, enzyme is upregulated by estrogens and slightly by glucocorticoids); Homo sapiens [Yousef 2001]
- BxPC-3 cell; Homo sapiens [Johnson 2007]
- Caco-2 cell; Homo sapiens [Talieri 2009]
- central nervous system; Homo sapiens [Yousef 2001]
- cerebellum; Homo sapiens [Yousef 2000]
- cerebrospinal fluid; Homo sapiens [Kishi 2004]
- cerebrospinal fluid (decrease in level of kallikrein 7 in patients with Alzheimer's disease and patients with frontotemporal dementia); Homo sapiens [Diamandis 2004]
- cervical adenocarcinoma cell (increased expression of kallikrein 7 and decreased expression of its inhibitor antileukoprotease might play an important role in cervical adenocarcinoma development); Homo sapiens [Tian 2004]
- cervical cancer cell line (50% of the primary and 50% of the established cervical cancer cell lines express kallikrein 7); Homo sapiens [Santin 2004]
- cervical carcinoma cell (cervical intraepithelial neoplasia, cervicitis, squamous cervical carcinomas, and cervical adenocarcinomas); Homo sapiens [Termini 2010]
- cervical squamous cell carcinoma cell line (high expression of the enzyme); Homo sapiens [Santin 2004]
- colonic adenocarcinoma cell; Homo sapiens [Walker 2014]
- colonic cancer cell (colon cancer cell lines and colonic tumors); Homo sapiens [Walker 2014]
- colonic mucosa; Homo sapiens [Talieri 2009]
- colorectal cancer cell (semi-quantitative RT-PCR determination and immunohistochemical analysis); Homo sapiens [Talieri 2009]
- commercial preparation (recombinant pro-kallikrein 7); Homo sapiens [Johnson 2007]
- corneocyte (plantar); Homo sapiens [Egelrud 1993]
- DLD-1 cell; Homo sapiens [Talieri 2009]
- epidermis; Homo sapiens [Deraison 2007, Fernandez 2008, Ohler 2010, Morizane 2010]
- epidermis (enzyme expression); Homo sapiens [Hansson 1994, Skytt 1995]
- epidermis (stronlgy expressed in the upper layers of the epidermis); Homo sapiens [Debela 2007]
- epidermis (the enzyme is strongly expressed in the upper layers of the epidermis); Homo sapiens [Debela 2007]
- epithelium (bronchial epithelium, myoepithelial cells); Homo sapiens [Singh 2008]
- epithelium (keratinizing squamous); Homo sapiens [Nylander-Lundqvist 1997]
- esophagus; Homo sapiens [Kishi 2004]
- glial cell (microglial and oligodendroglia); Homo sapiens [Singh 2008]
- HCT-116 cell; Homo sapiens [Talieri 2009]
- HT-29 cell; Homo sapiens [Talieri 2009]
- intracranial tumor cell; Homo sapiens [Prezas 2006b]
- keratinocyte; Homo sapiens [Nylander-Lundqvist 1997, Ohler 2010]
- keratinocyte (KLK7, KLK5, and cathelicidin colocalizes in keratinocytes lamellar granules stimulated with 1,25(OH)2VD3); Homo sapiens [Morizane 2010]
- keratinocyte (enzyme expression); Homo sapiens [Hansson 1994, Skytt 1995]
- keratinocyte (primary); Homo sapiens [Deraison 2007]
- keratinocyte cell line (the transcriptional changes 3 and 60 h after TNF treatment of normal, human papillomaviruses 16- and human papillomaviruses 18-immortalized keratinocytes is analyzed by microarray analysis. KLK7 shows a differential expression pattern associated with the differential response to TNF. KLK7 expression pattern is is equally expressed in TNF-treated or untreated human papillomaviruses 18-immortalized cells but it is not detected in normal primary keratinocytes or human papillomaviruses 16-immortalized cells); Homo sapiens [Termini 2008]
- kidney; Homo sapiens [Yousef 2001, Yousef 2000, Kishi 2004]
- kidney (KLK7 expression in the normal kidney shows granular cytoplasmic expression in tubules (stronger intensity in distal than proximal) and no expression in the mesangium); Homo sapiens [Gabril 2010]
- kidney cancer cell (KLK7 shows strong expression in low grade in contrast to high grade clear cell renal cell carcinoma, RCC, overview. The expression of KLK7 can distinguish between oncocytoma and chromophobe RCC); Homo sapiens [Gabril 2010]
- lung; Homo sapiens [Kishi 2004, Singh 2008]
- lung (highest concentrations of KLK7 mRNA are found in the non-cancerous tissue of patients with (well or moderately) differentiated tumors and the lowest in those with poorly differentiated tumors); Homo sapiens [Planque 2005]
- lung adenocarcinoma cell; Homo sapiens [Fernandez 2008]
- lung adenocarcinoma cell (expression of KLK7 is decreased); Homo sapiens [Planque 2005]
- lung cancer cell (KLK7 is strongly expressed in the tissue of patients with squamous cell carcinoma and differentiated tumors); Homo sapiens [Planque 2005]
- lung carcinoma cell; Homo sapiens [Singh 2008]
- lymphoblastic leukemia cell; Homo sapiens [Fernandez 2008]
- mammary gland; Homo sapiens [Yousef 2000]
- milk; Homo sapiens [Kishi 2004]
- oral squamous cell carcinoma cell (in the oral cavity, strong reactivity for KLK7 in human oral squamous cell carcinoma tissues, immunohistochemical analysis, overview); Homo sapiens [Pettus 2009]
- oral squamous cell carcinoma cell (in the oral cavity, strong reactivity for KLK7 in orthotopic murine tumors, immunohistochemical analysis, overview); Mus musculus [Pettus 2009]
- ovarian carcinoma cell (different carcinoma cell lines and types, overview); Homo sapiens [Tanimoto 1999]
- ovarian carcinoma cell (overexpression of the enzyme); Homo sapiens [Yousef 2001, Tanimoto 1999]
- ovary; Homo sapiens [Yousef 2001, Fernandez 2007, Fernandez 2008]
- ovary (a short mRNA variant for KLK7 (alternative AUG, predicted protein N-terminally truncated and lacking catalytic histidine residue) expressed in normal ovary and in ovarian cancer); Homo sapiens [Tan 2006]
- ovary (enzyme distribution in ovarian tissue, overview); Homo sapiens [Shan 2006]
- ovary cancer cell; Homo sapiens [Psyrri 2008, Debela 2007, Shan 2006]
- ovary cancer cell (KLK7 is upregulated in epithelial ovarian carcinoma, expression of two different KLK7 transcripts, KLK7-253 and KLK7-181, simultaneously); Homo sapiens [Dong 2010]
- ovary cancer cell (over-expressed in ovarian carcinoma tissues. Elevated KLK 7 mRNA expression in tumor tissue is associated with poorer prognosis for ovarian cancer patients); Homo sapiens [Debela 2008]
- ovary cancer cell (overexpression of the human tissue kallikrein genes KLK4, 5, 6, and 7 increases the malignant phenotype of ovarian cancer cells); Homo sapiens [Prezas 2006a]
- ovary cancer cell (quantitative in situ protein expression analysis of 150 advanced-stage ovarian cancer samples of primary epithelial ovarian cancer patients, method development, overview); Homo sapiens [Psyrri 2008]
- ovary cancer cell (short mRNA variant for KLK7 (alternative AUG, predicted protein N-terminally truncated and lacking catalytic histidine residue) expressed in normal ovary and in ovarian cancer); Homo sapiens [Tan 2006]
- PANC-1 cell; Homo sapiens [Johnson 2007]
- pancreas; Homo sapiens [Debela 2006]
- pancreas (KLK7 and KLK5 are expressed in pancreatic tissues by acinar cells. Motifs in the promoter of KLK7 and KLK 5 are identified for transcription factors which confer pancreatic expression); Homo sapiens [Dong 2008]
- pancreatic cancer cell; Homo sapiens [Fernandez 2008, Ramani 2008b]
- pancreatic cancer cell (PCR expression profile of serine proteases from both healthy and malignant pancreatic tissues); Homo sapiens [Johnson 2007]
- pancreatic cancer cell (kallikrein 7 is overexpressed in pancreatic adenocarcinomas as well as other human cancers); Homo sapiens [Ramani 2008a]
- placenta (low content); Homo sapiens [Yousef 2001, Yousef 2000]
- prostate cancer cell; Homo sapiens [Jamaspishvili 2011]
- prostate cancer cell line (ALP is significantly decreased in prostate cancers compared with that in benign prostate epithelial cells. Immunohistochemical expression of kallikrein 7 is observed in prostate epithelial cells, whereas little or no staining is observed in prostate cancer. Western blot analysis reveals that hK7 and antileukoprotease are decreased in malignant prostate epithelium); Homo sapiens [Xuan 2008]
- prostate gland; Homo sapiens [Jamaspishvili 2011]
- renal tubule; Homo sapiens [Gabril 2010]
- saliva; Homo sapiens [Kishi 2004]
- salivary gland; Homo sapiens [Singh 2008]
- salivary gland (low content); Homo sapiens [Yousef 2001, Yousef 2000]
- seminal plasma; Homo sapiens [Kishi 2004]
- serum; Homo sapiens [Kishi 2004]
- serum (significantly increased serum enzyme levels in cervical cancer patients compared to healthy individuals and patients with benign cervical disease); Homo sapiens [Li 2014]
- skin; Homo sapiens [Yousef 2001, Egelrud 1993, Hansson 1994, Skytt 1995, Tanimoto 1999, Yousef 2000, Kishi 2004, Singh 2008, Debela 2006, Eissa 2008, Ohler 2010, Morizane 2010, Li 2014]
- skin (in a randomized controlled study on 20 volunteers, epidermal mRNA expression of genes essential for keratinocyte differentiation and desquamation after a 7-week treatment with two moisturizers is analyzed. Treatment with one test moisturizer (hydrocarbon cream) increased gene expression of involucrin, transglutaminase 1, kallikrein 5, and kallikrein 7, while the other moisturizer (complex cream) affects only expression of cyclin-dependent kinase inhibitor 1A); Homo sapiens [Buraczewska 2009]
- skin (kallikrein 7 is the major protease in human skin); Homo sapiens [Fernandez 2008]
- skin (of the forearm); Homo sapiens [Lundstrom 1991]
- spinal cord; Homo sapiens [Yousef 2000]
- stratum corneum; Homo sapiens [Hansson 1994, Skytt 1995, Tanimoto 1999, Nylander-Lundqvist 1997, Yousef 2000, Deraison 2007, Debela 2007, Ramani 2008a, Talieri 2009, de Veer 2017]
- stratum corneum (from heels); Homo sapiens [Lundstrom 1991, Franzke 1996]
- stratum corneum (hyperplastic); Homo sapiens [Egelrud 1993]
- stratum corneum (plantar); Homo sapiens [Lundstrom 1991, Egelrud 1993, Franzke 1996]
- submandibular gland; Rattus norvegicus [El Moujahed 1990]
- sweat; Homo sapiens [Kishi 2004]
- synovial fluid; Homo sapiens [Kishi 2004]
- testicular carcinoma cell; Homo sapiens [Fernandez 2008]
- testis (low content); Homo sapiens [Yousef 2001, Yousef 2000]
- thymus (low content); Homo sapiens [Yousef 2001, Yousef 2000]
- thyroid gland (low content); Homo sapiens [Yousef 2001, Yousef 2000]
- trachea (low content); Homo sapiens [Yousef 2001, Yousef 2000]
- urine; Homo sapiens [Kishi 2004]
- uterus (low content); Homo sapiens [Yousef 2001, Yousef 2000]

References:
[El Moujahed 1990] El Moujahed, A.; Gutman, N.; Brillard, M.; Gauthier, F. Substrate specificity of two kallikrein family gene products isolated from the rat submandibular gland (1990), FEBS Lett., 265, 137-140.
[Yousef 2001] Yousef, G.M.; Diamandis, E.P. The new human tissue kallikrein gene family: structure, function, and association to disease (2001), Endocr. Rev., 22, 184-204.
[Lundstrom 1991] Lundstrom, A.; Egelrud, T. Stratum corneum chymotryptic enzyme: a proteinase which may be generally present in the stratum corneum and with a possible involvement in desquamation (1991), Acta Derm. Venereol., 71, 471-474.
[Egelrud 1993] Egelrud, T. Purification and preliminary characterization of stratum corneum chymotryptic enzyme: a proteinase that may be involved in desquamation (1993), J. Invest. Dermatol., 101, 200-204.
[Hansson 1994] Hansson, L.; Stromqvist, M.; Backman, A.; Wallbrandt, P.; Carlstein, A.; Egelrud, T. Cloning, expression, and characterization of stratum corneum chymotryptic enzyme. A skin-specific human serine proteinase (1994), J. Biol. Chem., 269, 19420-19426.
[Skytt 1995] Skytt, A.; Stromqvist, M.; Egelrud, T. Primary substrate specificity of recombinant human stratum corneum chymotryptic enzyme (1995), Biochem. Biophys. Res. Commun., 211, 586-589.
[Franzke 1996] Franzke, C.W.; Baici, A.; Bartels, J.; Christophers, E.; Wiedow, O. Antileukoprotease inhibits stratum corneum chymotryptic enzyme. Evidence for a regulative function in desquamation (1996), J. Biol. Chem., 271, 21886-21890.
[Tanimoto 1999] Tanimoto, H.; Underwood, L.J.; Shigemasa, K.; Yan Yan, M.S.; Clarke, J.; Parmley, T.H.; O'Brien, T.J. The stratum corneum chymotryptic enzyme that mediates shedding and desquamation of skin cells is highly overexpressed in ovarian tumor cells (1999), Cancer, 86, 2074-2082.
[Nylander-Lundqvist 1997] Nylander-Lundqvist, E.; Egelrud, T. Formation of active IL-1 beta from pro-IL-1 beta catalyzed by stratum corneum chymotryptic enzyme in vitro (1997), Acta Derm. Venereol., 77, 203-206.
[Yousef 2000] Yousef, G.M.; Scorilas, A.; Magklara, A.; Soosaipillai, A.; Diamandis, E.P. The KLK7 (PRSS6) gene, encoding for the stratum corneum chymotryptic enzyme is a new member of the human kallikrein gene family - genomic characterization, mapping, tissue expression and hormonal regulation (2000), Gene, 254, 119-128.
[Planque 2005] Planque, C.; de Monte, M.; Guyetant, S.; Rollin, J.; Desmazes, C.; Panel, V.; Lemarie, E.; Courty, Y. KLK5 and KLK7, two members of the human tissue kallikrein family, are differentially expressed in lung cancer (2005), Biochem. Biophys. Res. Commun., 329, 1260-1266.
[Tan 2006] Tan, O.L.; Whitbread, A.K.; Clements, J.A.; Dong, Y. Kallikrein-related peptidase (KLK) family mRNA variants and protein isoforms in hormone-related cancers: do they have a function? (2006), Biol. Chem., 387, 697-705.
[Prezas 2006a] Prezas, P.; Arlt, M.J.; Viktorov, P.; Soosaipillai, A.; Holzscheiter, L.; Schmitt, M.; Talieri, M.; Diamandis, E.P.; Krueger, A.; Magdolen, V. Overexpression of the human tissue kallikrein genes KLK4, 5, 6, and 7 increases the malignant phenotype of ovarian cancer cells (2006), Biol. Chem., 387, 807-811.
[Diamandis 2004] Diamandis, E.P.; Scorilas, A.; Kishi, T.; Blennow, K.; Luo, L.Y.; Soosaipillai, A.; Rademaker, A.W.; Sjogren, M. Altered kallikrein 7 and 10 concentrations in cerebrospinal fluid of patients with Alzheimers disease and frontotemporal dementia (2004), Clin. Biochem., 37, 230-237.
[Kishi 2004] Kishi, T.; Soosaipillai, A.; Grass, L.; Little, S.P.; Johnstone, E.M.; Diamandis, E.P. Development of an immunofluorometric assay and quantification of human kallikrein 7 in tissue extracts and biological fluids (2004), Clin. Chem., 50, 709-716.
[Baretton 2006] Baretton, G.; Luther, T.; Tjan-Heijnen, V.C.; Talieri, M.; Schmitt, M.; Sweep, F.C.; Span, P.N.; Magdolen, V. Quantitative reverse transcription-PCR assay for detection of mRNA encoding full-length human tissue kallikrein 7: prognostic relevance of KLK7 mRNA expression in breast cancer (2006), Clin. Chem., 52, 1070-1079.
[Santin 2004] Santin, A.D.; Cane, S.; Bellone, S.; Bignotti, E.; Palmieri, M.; De Las Casas, L.E.; Roman, J.J.; Anfossi, S.; OBrien, T.; Pecorelli, S. The serine protease stratum corneum chymotryptic enzyme (kallikrein 7) is highly overexpressed in squamous cervical cancer cells (2004), Gynecol. Oncol., 94, 283-288.
[Tian 2004] Tian, X.; Shigemasa, K.; Hirata, E.; Gu, L.; Uebaba, Y.; Nagai, N.; OBrien, T.J.; Ohama, K. Expression of human kallikrein 7 (hK7/SCCE) and its inhibitor antileukoprotease (ALP/SLPI) in uterine endocervical glands and in cervical adenocarcinomas (2004), Oncol. Rep., 12, 1001-1006.
[Talieri 2004] Talieri, M.; Diamandis, E.P.; Gourgiotis, D.; Mathioudaki, K.; Scorilas, A. Expression analysis of the human kallikrein 7 (KLK7) in breast tumors: A new potential biomarker for prognosis of breast carcinoma (2004), Thromb. Haemost., 91, 180-186.
[Psyrri 2008] Psyrri, A.; Kountourakis, P.; Scorilas, A.; Markakis, S.; Camp, R.; Kowalski, D.; Diamandis, E.P.; Dimopoulos, M.A. Human tissue kallikrein 7, a novel biomarker for advanced ovarian carcinoma using a novel in situ quantitative method of protein expression (2008), Ann. Oncol., 19, 1271-1277.
[Prezas 2006b] Prezas, P.; Scorilas, A.; Yfanti, C.; Viktorov, P.; Agnanti, N.; Diamandis, E.; Talieri, M. The role of human tissue kallikreins 7 and 8 in intracranial malignancies (2006), Biol. Chem., 387, 1607-1612.
[Singh 2008] Singh, J.; Naran, A.; Misso, N.L.; Rigby, P.J.; Thompson, P.J.; Bhoola, K.D. Expression of kallikrein-related peptidases (KRP/hK5, 7, 6, 8) in subtypes of human lung carcinoma (2008), Int. Immunopharmacol., 8, 300-306.
[Debela 2006] Debela, M.; Magdolen, V.; Schechter, N.; Valachova, M.; Lottspeich, F.; Craik, C.S.; Choe, Y.; Bode, W.; Goettig, P. Specificity profiling of seven human tissue kallikreins reveals individual subsite preferences (2006), J. Biol. Chem., 281, 25678-25688.
[Deraison 2007] Deraison, C.; Bonnart, C.; Lopez, F.; Besson, C.; Robinson, R.; Jayakumar, A.; Wagberg, F.; Brattsand, M.; Hachem, J.P.; Leonardsson, G.; Hovnanian, A. LEKTI fragments specifically inhibit KLK5, KLK7, and KLK14 and control desquamation through a pH-dependent interaction (2007), Mol. Biol. Cell, 18, 3607-3619.
[Debela 2007] Debela, M.; Hess, P.; Magdolen, V.; Schechter, N.M.; Steiner, T.; Huber, R.; Bode, W.; Goettig, P. Chymotryptic specificity determinants in the 1.0 A structure of the zinc-inhibited human tissue kallikrein 7 (2007), Proc. Natl. Acad. Sci. USA, 104, 16086-16091.
[Fernandez 2007] Fernandez, I.S.; Staendker, L.; Forssmann, W.G.; Gimenez-Gallego, G.; Romero, A. Crystallization and preliminary crystallographic studies of human kallikrein 7, a serine protease of the multigene kallikrein family (2007), Acta Crystallogr. Sect. F, F63, 669-672.
[Ramani 2008a] Ramani, V.C.; Haun, R.S. The extracellular matrix protein fibronectin is a substrate for kallikrein 7 (2008), Biochem. Biophys. Res. Commun., 369, 1169-1173.
[Johnson 2007] Johnson, S.K.; Ramani, V.C.; Hennings, L.; Haun, R.S. Kallikrein 7 enhances pancreatic cancer cell invasion by shedding E-cadherin (2007), Cancer, 109, 1811-1820.
[Shan 2006] Shan, S.J.; Scorilas, A.; Katsaros, D.; Rigault de la Longrais, I.; Massobrio, M.; Diamandis, E.P. Unfavorable prognostic value of human kallikrein 7 quantified by ELISA in ovarian cancer cytosols (2006), Clin. Chem., 52, 1879-1886.
[Fernandez 2008] Fernandez, I.S.; Staendker, L.; Maegert, H.J.; Forssmann, W.G.; Gimenez-Gallego, G.; Romero, A. Crystal structure of human epidermal kallikrein 7 (hK7) synthesized directly in its native state in E. coli: insights into the atomic basis of its inhibition by LEKTI domain 6 (LD6) (2008), J. Mol. Biol., 377, 1488-1497.
[Debela 2008] Debela, M.; Beaufort, N.; Magdolen, V.; Schechter, N.M.; Craik, C.S.; Schmitt, M.; Bode, W.; Goettig, P. Structures and specificity of the human kallikrein-related peptidases KLK 4, 5, 6, and 7 (2008), Biol. Chem., 389, 623-632.
[Pettus 2009] Pettus, J.R.; Johnson, J.J.; Shi, Z.; Davis, J.W.; Koblinski, J.; Ghosh, S.; Liu, Y.; Ravosa, M.J.; Frazier, S.; Stack, M.S. Multiple kallikrein (KLK 5, 7, 8, and 10) expression in squamous cell carcinoma of the oral cavity (2009), Histol. Histopathol., 24, 197-207.
[Buraczewska 2009] Buraczewska, I.; Berne, B.; Lindberg, M.; Loden, M.; Toermae, H. Long-term treatment with moisturizers affects the mRNA levels of genes involved in keratinocyte differentiation and desquamation (2009), Arch. Dermatol. Res., 301, 175-181.
[Xuan 2008] Xuan, Q.; Yang, X.; Mo, L.; Huang, F.; Pang, Y.; Qin, M.; Chen, Z.; He, M.; Wang, Q.; Mo, Z.N. Expression of the serine protease kallikrein 7 and its inhibitor antileukoprotease is decreased in prostate cancer (2008), Arch. Pathol. Lab. Med., 132, 1796-1801.
[Eissa 2008] Eissa, A.; Diamandis, E.P. Human tissue kallikreins as promiscuous modulators of homeostatic skin barrier functions (2008), Biol. Chem., 389, 669-680.
[Dong 2008] Dong, Y.; Matigian, N.; Harvey, T.J.; Samaratunga, H.; Hooper, J.D.; Clements, J.A. Tissue-specific promoter utilisation of the kallikrein-related peptidase genes, KLK5 and KLK7, and cellular localisation of the encoded proteins suggest roles in exocrine pancreatic function (2008), Biol. Chem., 389, 99-109.
[Ramani 2008b] Ramani, V.C.; Hennings, L.; Haun, R.S. Desmoglein 2 is a substrate of kallikrein 7 in pancreatic cancer (2008), BMC Cancer, 8, 373.
[Termini 2008] Termini, L.; Boccardo, E.; Esteves, G.H.; Hirata, R.; Martins, W.K.; Colo, A.E.; Neves, E.J.; Villa, L.L.; Reis, L.F. Characterization of global transcription profile of normal and HPV-immortalized keratinocytes and their response to TNF treatment (2008), BMC Med. Genomics, 1, 29.
[Doering 2009] Doering, K.; Meder, G.; Hinnenberger, M.; Woelcke, J.; Mayr, L.M.; Hassiepen, U. A fluorescence lifetime-based assay for protease inhibitor profiling on human kallikrein 7 (2009), J. Biomol. Screen., 14, 1-9.
[Gabril 2010] Gabril, M.; White, N.M.; Moussa, M.; Chow, T.F.; Metias, S.M.; Fatoohi, E.; Yousef, G.M. Immunohistochemical analysis of kallikrein-related peptidases in the normal kidney and renal tumors: potential clinical implications (2010), Biol. Chem., 391, 403-409.
[Ohler 2010] Ohler, A.; Debela, M.; Wagner, S.; Magdolen, V.; Becker-Pauly, C. Analyzing the protease web in skin: meprin metalloproteases are activated specifically by KLK4, 5 and 8 vice versa leading to processing of proKLK7 thereby triggering its activation (2010), Biol. Chem., 391, 455-460.
[Dong 2010] Dong, Y.; Tan, O.L.; Loessner, D.; Stephens, C.; Walpole, C.; Boyle, G.M.; Parsons, P.G.; Clements, J.A. Kallikrein-related peptidase 7 promotes multicellular aggregation via the alpha(5)beta(1) integrin pathway and paclitaxel chemoresistance in serous epithelial ovarian carcinoma (2010), Cancer Res., 70, 2624-2633.
[Li 2009] Li, X.; Liu, J.; Wang, Y.; Zhang, L.; Ning, L.; Feng, Y. Parallel underexpression of kallikrein 5 and kallikrein 7 mRNA in breast malignancies (2009), Cancer Sci., 100, 601-607.
[Termini 2010] Termini, L.; Maciag, P.C.; Soares, F.A.; Nonogaki, S.; Pereira, S.M.; Alves, V.A.; Longatto-Filho, A.; Villa, L.L. Analysis of human kallikrein 7 expression as a potential biomarker in cervical neoplasia (2010), Int. J. Cancer, 127, 485-490.
[Morizane 2010] Morizane, S.; Yamasaki, K.; Kabigting, F.D.; Gallo, R.L. Kallikrein expression and cathelicidin processing are independently controlled in keratinocytes by calcium, vitamin D3, and retinoic acid (2010), J. Invest. Dermatol., 130, 1297-1306.
[Talieri 2009] Talieri, M.; Mathioudaki, K.; Prezas, P.; Alexopoulou, D.K.; Diamandis, E.P.; Xynopoulos, D.; Ardavanis, A.; Arnogiannaki, N.; Scorilas, A. Clinical significance of kallikrein-related peptidase 7 (KLK7) in colorectal cancer (2009), Thromb. Haemost., 101, 741-747.
[Jamaspishvili 2011] Jamaspishvili, T.; Scorilas, A.; Kral, M.; Khomeriki, I.; Kurfurstova, D.; Kolar, Z.; Bouchal, J. Immunohistochemical localization and analysis of kallikrein-related peptidase 7 and 11 expression in paired cancer and benign foci in prostate cancer patients (2011), Neoplasma, 58, 298-303.
[Oliveira 2015] Oliveira, J.R.; Bertolin, T.C.; Andrade, D.; Oliveira, L.C.; Kondo, M.Y.; Santos, J.A.; Blaber, M.; Juliano, L.; Severino, B.; Caliendo, G.; Santagada, V.; Juliano, M.A. Specificity studies on Kallikrein-related peptidase 7 (KLK7) and effects of osmolytes and glycosaminoglycans on its peptidase activity (2015), Biochim. Biophys. Acta, 1854, 73-83.
[Walker 2014] Walker, F.; Nicole, P.; Jallane, A.; Soosaipillai, A.; Mosbach, V.; Oikonomopoulou, K.; Diamandis, E.P.; Magdolen, V.; Darmoul, D. Kallikrein-related peptidase 7 (KLK7) is a proliferative factor that is aberrantly expressed in human colon cancer (2014), Biol. Chem., 395, 1075-1086.
[Shropshire 2014] Shropshire, T.D.; Reifert, J.; Rajagopalan, S.; Baker, D.; Feinstein, S.C.; Daugherty, P.S. Amyloid ? peptide cleavage by kallikrein 7 attenuates fibril growth and rescues neurons from Abeta-mediated toxicity in vitro (2014), Biol. Chem., 395, 109-118.
[Arama 2015] Arama, D.; Soualmia, F.; Lisowski, V.; Longevial, J.; Bosc, E.; Maillard, L.; Martinez, J.; Masurier, N.; El Amri, C. Pyrido-imidazodiazepinones as a new class of reversible inhibitors of human kallikrein 7 (2015), Eur. J. Med. Chem., 93, 203-213.
[Li 2014] Li, W.; Zhao, Y.; Ren, L.; Wu, X. Serum human kallikrein 7 represents a new marker for cervical cancer (2014), Med. Oncol., 31, 208.
[de Veer 2017] de Veer, S.J.; Furio, L.; Swedberg, J.E.; Munro, C.A.; Brattsand, M.; Clements, J.A.; Hovnanian, A.; Harris, J.M. Selective substrates and inhibitors for kallikrein-related peptidase 7 (KLK7) shed light on KLK proteolytic activity in the stratum corneum (2017), J. Invest. Dermatol., 137, 430-439 .
[Silva 2017] Silva, L.M.; Stoll, T.; Kryza, T.; Stephens, C.R.; Hastie, M.L.; Irving-Rodgers, H.F.; Dong, Y.; Gorman, J.J.; Clements, J.A. Mass spectrometry-based determination of kallikrein-related peptidase 7 (KLK7) cleavage preferences and subsite dependency (2017), Sci. Rep., 7, 6789 .